microRNA: bta-miR-154a
Species: Bos taurus
Database: miRTarBase
Content: experimentally tested microRNA to target interactions; genes are those of the organism named

Repressed targets with strong evidence (1):
- TNP2 (transition protein 2): Luciferase reporter assay, qRT-PCR (site ATGCAACATTGATTAAAGCTTG); PMID 24416221
